# araR

Organism: Bacillus subtilis 168
Source: DBTBS 4.1

Genes
Genes Synonyms Direction Genome position Function COG ID
araR yvbS + 3485604..3486758 COG1609K

Operon evidence: Northern blotting (1.4 kb transcript)
Reference: Sa Nogueira I & Mota LJ (1997), Genbank X98354

Promoters

Binding factor Regulation Location Absolute position Binding seq.(cis-element) Experimental evidence
AraR Negative -6:+14 3485637..3485656 AAATTTGTCCGTATACATTT Sa Nogueira I & Mota LJ (1997): DB HM
Mota LJ, et al. (1999): FT
SigA Promoter -40:+6 3485603..3485648 AATGTTTTCTTACAAAGAACGCTGTGATATACTGAAATTTGTCCGT Sa Nogueira I & Ramos SS (1997): PE

Terminator

Terminator sequence Absolute position Position from stop codon Free energy [kcal/mol] Downstream of
AAAAAGCAATGTATGGGTCTCCCCGCTACATTGCTTTTTTTATAGCTGT
     >>>>>>>>>>>>    <<<<<<<<<<<<<
3486764..3486792
6..34
-15.7
araR
